DCXR (HGNC:18985)
Organism: Homo sapiens
Type: Gene Ontology causal activity model
Gene products: DCXR

Activities in causal order:
1. activity of DCXR [mutant phenotype: PMID 22042873]
   is causally upstream of or within step 2 (D-glucuronate catabolic process) [mutant phenotype: PMID 22042873]
2. D-glucuronate catabolic process
3. L-xylulose reductase (NADPH) activity, enabled by DCXR [mutant phenotype: PMID 22042873]